CellML model, repository NSR-Physiome/JSim: Limit cycle models for circadian rhythms based on transcriptional regulation in Drosophila and Neurospora

Publication: PMID 10643740

This is an import for the model "leloup_1999_1.1model.cellml". It is used to define a reoccuring structure within the model and may be used for multiple equations in the model. This file is known to run only in OpenCell in conjunction with the base file.
The original paper reference is cited below:
Limit Cycle Models for Circadian Rhythms Based on Transcriptional Regulation in Drosophila and Neurospora, Jean-Christophe Leloup, Didier Gonze, and Albert Goldbeter, 1999, Journal of Biological Rhythms, 14, 433-448. PubMed ID: 10643740

Component interface
  values: M = M_init nanomolar
  d(M)/dtime = vs * KI^n / (KI^n + CN^n) - (vm * M / (Km + M) + kd * M)